ZNF302: pathway-derived functional interactions
Reactome functional interaction network. Organism: Homo sapiens.

ZNF302 is acted on by [expression control] ELF1, STAT1, ZNF263.